Organism: Homo sapiens

Regulation collected from pathway and interaction resources:
AR (Androgen receptor) induces transcription of [this gene product] [DoRothEA-A, HTRI, HTRIdb, TRRUST, DoRothEA confidence A; PMID 11223178]
E2F4 (Transcription factor E2F4) regulates transcription of [this gene product] [HTRIdb; PMID 17531812]

Intercellular roles and location: ecm, extracellular, intracellular, secreted

Target: CRISP1
Identifier: P54107
Protein name: Cysteine-rich secretory protein 1